gpr84 (ZFIN:ZDB-GENE-070928-33)
Organism: Danio rerio
Type: Gene Ontology causal activity model

Annotated activities:
- gpr84 acts causally upstream of or within response to lipopolysaccharide [direct assay: PMID 24704214]